fenclozic acid
Homo sapiens, Comparative Toxicogenomics Database, MeSH C100273

Effects on cell and tissue processes:
- fenclozic acid affects response to toxic substance, in Liver (PMID 23609606)
